DICER1 (dicer 1, ribonuclease type III)
Signalling relations curated in SPIKE. Organism: Homo sapiens.

Member of: RISC (complex)
Upstream: MIRLET7D inhibits (-) DICER1. Luciferase activity assay [Tokumaru 2008, PMID 18700235]
Interacts with: AGO2 (Y2H) [PMID 12526743, 14749716, 17145710]; PIWIL4 (Y2H) [PMID 14749716, 17145710]; HSP90AA1 (Y2H) [PMID 17145710]; PIWIL2 (IP) [PMID 12906857]; AGO1 (Y2H) [PMID 12526743, 17145710]; PIWIL1 [PMID 14749716]; SLC25A6 (Y2H) [PMID 16169070]; TARBP2 (Y2H) [PMID 16424907, 17145710]; LRSAM1 (Y2H) [PMID 16169070]; MED29 (Y2H) [PMID 17145710]; MED9 (Y2H) [PMID 17145710]; NCOA6 (IP) [PMID 16142218]; PRKRA (IP) [PMID 16424907]